Myosin-VI (gene MYO6, UniProt Q9UM54, HMDBP07828, locus 6q13); also called Unconventional myosin-6

Organism: Homo sapiens
Location: Cell projection; ruffle membrane; Isoform 4:Cytoplasmic vesicle; clathrin- coated vesicle membrane
General function: Involved in motor activity
Specific function: Myosins are actin-based motor molecules with ATPase activity. Unconventional myosins serve in intracellular movements. Myosin 6 is a reverse-direction motor protein that moves towards the minus-end of actin filaments. Has slow rate of actin-activated ADP release due to weak ATP binding. Functions in a variety of intracellular processes such as vesicular membrane trafficking and cell migration. Required for the structural integrity of the Golgi apparatus via the p53-dependent pro-survival pathway. Appears to be involved in a very early step of clathrin-mediated endocytosis in polarized epithelial cells. May act as a regulator of F-actin dynamics. May play a role in transporting DAB2 from the plasma membrane to specific cellular targets. Required for structural integrity of inner ear hair cells
Domains: Myosin_head (PF00063)

Associated metabolites
Calcium

Gene Ontology
Component: myosin complex; protein complex; macromolecular complex
Function: motor activity; nucleoside-triphosphatase activity; pyrophosphatase activity; hydrolase activity, acting on acid anhydrides, in phosphorus-containing anhydrides; hydrolase activity, acting on acid anhydrides; nucleoside binding; binding; catalytic activity; hydrolase activity; purine nucleoside binding; adenyl nucleotide binding; adenyl ribonucleotide binding; atp binding

References
PMID 14574404, PMID 15489334, PMID 17389395, PMID 9205841, PMID 15247260, PMID 9259267, PMID 10519557, PMID 11447109, PMID 11967127, PMID 15044955, PMID 16949370, PMID 16507995, PMID 11468689, PMID 12687499, PMID 15060111